Relations of Homo sapiens FTH1P12 in Comparative Toxicogenomics Database, through Pathway Commons

FTH1P12 is affected by Silver [PMID 24974767]; chloropicrin [PMID 26352163]; temozolomide [PMID 31758290]; tunicamycin [PMID 29453283].